SBML model, repository wikipathways/sr24-curation: Disorders of galactose metabolism 
Converted automatically from a diagram. The converter did not recognize some arrows, so a reaction below may stand for an inhibition or another kind of link.

Galactose is converted into glucose 1-phosphate (G1P) through a series of steps called the Leloir pathway. The first step of the pathway is the phosphorylation of galactose by galactokinase (encoded GALK1) to yield galactose 1-phosphate. Conversion of galactose 1-phosphate to G1P requires the transfer of UDP from UDP-glucose catalyzed by GALT. UDP-galactose is converted to UDP-glucose by GALE. Glucose-1-phosphate is converted to glucose-6-phosphate by phosphoglucomutase (PGM) and vice versa. There are two known disorders concerning the uptake transports of galactose (SGLT1 and GLUT2 deficiency) and three known disorders of galactose metabolism: galactokinase deficiency (GALK-D), galactose 1-phosphate uridyltransferase deficiency (galactosemia, GALT-D) and uridine diphosphate galactose 4-epimerase deficiency (GALE-D). Among these, galactosemia is the most common and most severe. This pathway was inspired by Chapter 18, figure 18.3 of the book of Blau (4th edition; ISBN: 978-3-642-40337-8).
[CONVERSION:e7a6e] Curved connections are not supported. [CONVERSION:e7aaa] Curved connections are not supported. [CONVERSION:cecc9] Curved connections are not supported. [CONVERSION:a84b2] Curved connections are not supported. [CONVERSION:ee7b6] Curved connections are not supported. [ARROW:a5819] Invalid interaction type "ARROW" as an output from reaction. [ARROW:ec0ac] Invalid interaction type as an input to reaction. [ARROW:d0176] Invalid interaction type as an input to reaction. [ARROW:be6c5] Invalid interaction type "ARROW" as an output from reaction. [ARROW:a461f] Invalid interaction type "ARROW" as an output from reaction. [ARROW:b837a] Invalid interaction type "ARROW" as an output from reaction. [ARROW:b9c6d] Invalid interaction type as an input to reaction. [ARROW:e295d] Invalid interaction type "ARROW" as an output from reaction. [ARROW:a7670] Invalid interaction type as an input to reaction. [ARROW:ce720] Invalid interaction type "ARROW" as an output from reaction. [CATALYSIS:c8275] Interaction can not connect two anchors. [ARROW:f814d] Invalid interaction type "ARROW" as an output from reaction. [ARROW:aebbc] Invalid interaction type as an input to reaction. [ARROW:e79f6] Invalid interaction type as an input to reaction. [ARROW:ab848] Invalid interaction type as an input to reaction. [BiopaxReference:f53] Publication type is not supported. [Label:b5440] Label cannot be part of reaction. Tranforming to Unknown [Label:ae5e6] Label cannot be part of reaction. Tranforming to Unknown [Label:fd3d0] Label cannot be part of reaction. Tranforming to Unknown [Label:f124e] Label cannot be part of reaction. Tranforming to Unknown [Label:c9ff6] Label cannot be part of reaction. Tranforming to Unknown [Label:d2625] Label cannot be part of reaction. Tranforming to Unknown [Label:abc2c] Label cannot be part of reaction. Tranforming to Unknown [Label:a8706] Label cannot be part of reaction. Tranforming to Unknown [Label:d61c1] Label cannot be part of reaction. Tranforming to Unknown [Label:aaa50] Label cannot be part of reaction. Tranforming to Unknown [Label:de139] Label cannot be part of reaction. Tranforming to Unknown [Label:fbaa3] Label cannot be part of reaction. Tranforming to Unknown [Label:eba21] Label cannot be part of reaction. Tranforming to Unknown [BiopaxReference:ea6] Publication type is not supported.

Compartments: comp_0 (size 1); Pathway (size 1); default (size 1)

Species
- PGM1 [comp_0]: symbol species_0; initial 0; Ensembl ENSG00000079739
- GALK1 [comp_0]: symbol species_1; initial 0; Ensembl ENSG00000108479
- UDP-glucose [comp_0]: symbol species_2; initial 0; CHEBI:18066
- GYS2 [comp_0]: symbol species_3; initial 0; Ensembl ENSG00000111713. GYS2: specific to liver
- D-galactonate [comp_0]: symbol species_4; initial 0; CHEBI:12931
- AKR1B1 [comp_0]: symbol species_5; initial 0; Ensembl ENSG00000085662
- Glycogen storage disease XV [comp_0]: symbol species_6; initial 0; OMIM:613507. GYG1
- Glucose-1-phosphate [comp_0]: symbol species_7; initial 0; CHEBI:16077
- Glycogen storage disease 0, muscle [comp_0]: symbol species_8; initial 0; OMIM:611556. GYS1
- PYGL [comp_0]: symbol species_9; initial 0; Ensembl ENSG00000100504
- Galactose [comp_0]: symbol species_10; initial 0; CHEBI:28260
- GYG1 [comp_0]: symbol species_11; initial 0; Ensembl ENSG00000163754. Glycogenin-1 is involved in the biosynthesis of glycogen. It is capable of self-glucosylation, forming an oligosaccharide primer that serves as a substrate for glycogen synthase. It also plays a role in glycogen metabolism regulation expressed mostly in muscles
- galactose dehydrogenase [comp_0]: symbol species_12; initial 0; EC 1.1.1.48. "This enzyme is part of the De Ley-Doudoroff pathway, which is used by some bacteria during growth on D-galactose." Source: [https://enzyme.expasy.org/EC/1.1.1.48]
- GYS1 [comp_0]: symbol species_13; initial 0; Ensembl ENSG00000104812. catalyzes the rate-limiting step in glycogen synthesis in the liver and in skeletal muscle: the transfer of glucose monomers from UDP-glucose to the terminal branch of the growing glycogen chain via the formation of α(1→4) glycosidic bonds GYS1: specific to skeletal muscle
- Galactokinase deficiency [comp_0]: symbol species_14; initial 0; OMIM:230200
- Intestinal glucose-galactose 
malabsorption [default]: symbol species_15; initial 0; OMIM:606824
- Glycogen (n+1) [comp_0]: symbol species_16; initial 0; cas 9005-79-2
- SLC2A2 [comp_0]: symbol species_17; initial 0; Ensembl ENSG00000163581
- Glucose-6-phosphate [comp_0]: symbol species_18; initial 0; HMDB HMDB0001401. search for glucose 6-phosphate
- Fanconi-Bickel syndrome [default]: symbol species_19; initial 0; OMIM:227810
- Polyglucosan body myopathy 2 [comp_0]: symbol species_20; initial 0; OMIM:616199. GYG1
- GYG2 [comp_0]: symbol species_21; initial 0; Ensembl ENSG00000056998. expressed mainly in liver, cardiac muscle and other types of tissue, but not in skeletal muscle.
- Glycogen [comp_0]: symbol species_22; initial 0; CHEBI:28087
- GALT [comp_0]: symbol species_23; initial 0; Ensembl ENSG00000213930
- Galactose-1-phosphate [comp_0]: symbol species_24; initial 0; CHEBI:17973
- SLC5A1 [comp_0]: symbol species_25; initial 0; Ensembl ENSG00000100170
- Galactose [default]: symbol species_26; initial 0; CHEBI:28260
- Glycogen synthesis 
and degradation [comp_0]: symbol species_27; initial 0
- Glycogen storage 
disease VI [comp_0]: symbol species_28; initial 0; OMIM:232700. GSD 6 HERS DISEASE PHOSPHORYLASE DEFICIENCY GLYCOGEN-STORAGE DISEASE OF LIVER
- Congenital disorder of glycosylation, 
type It [comp_0]: symbol species_29; initial 0; OMIM:614921
- GBE1 [comp_0]: symbol species_30; initial 0; Ensembl ENSG00000114480. glycogen branching enzyme that catalyzes the transfer of alpha-1,4-linked glucosyl units from the outer end of a glycogen chain to an alpha-1,6 position on the same or a neighboring glycogen chain
- Uridine diphosphate 
galactose-4-epimerase 
deficiency [comp_0]: symbol species_31; initial 0; OMIM:230350
- Glycogen storage disease 0, liver [comp_0]: symbol species_32; initial 0; OMIM:240600. GYS2
- Galactitol [comp_0]: symbol species_33; initial 0; HMDB HMDB0000107
- Polyglucosan body neuropathy [comp_0]: symbol species_34; initial 0; OMIM:263570. adult form
- Galactosaemia [comp_0]: symbol species_35; initial 0; OMIM:230400
- Glycogen storage 
disease IV [comp_0]: symbol species_36; initial 0; OMIM:232500
- UDP-galactose [comp_0]: symbol species_37; initial 0; CHEBI:67119
- GALE [comp_0]: symbol species_38; initial 0; Ensembl ENSG00000117308

Reactions
1. a84b2 (biochemical reaction): UDP-glucose [comp_0] <=> Glucose-1-phosphate [comp_0]
   rhea 19892
2. aab6d (biochemical reaction): Glycogen [comp_0] => Glucose-1-phosphate [comp_0] + Glycogen storage 
disease VI [comp_0]
   catalyst: PYGL [comp_0]
   rhea 41732
3. ac8fc (biochemical reaction): Galactose-1-phosphate [comp_0] => Glucose-1-phosphate [comp_0]
   rhea 13990
4. e7aaa (biochemical reaction): UDP-glucose [comp_0] => UDP-galactose [comp_0]
   catalyst: GALT [comp_0]
   modifier: Galactosaemia [comp_0]
   rhea 22169
5. aa320 (biochemical reaction): Galactose [comp_0] => Galactose-1-phosphate [comp_0] + Galactokinase deficiency [comp_0]
   catalyst: GALK1 [comp_0]
   rhea 13554
6. c61f8 (biochemical reaction): UDP-glucose [comp_0] => Glycogen (n+1) [comp_0]
   modifiers: Glycogen storage disease XV [comp_0], Glycogen storage disease 0, liver [comp_0], Polyglucosan body myopathy 2 [comp_0], Glycogen storage disease 0, muscle [comp_0]
   catalysts: GYS1 [comp_0], GYG1 [comp_0], GYG2 [comp_0], GYS2 [comp_0]
   rhea 18550
7. f075d (biochemical reaction): Galactose [comp_0] => Galactose [comp_0] + Fanconi-Bickel syndrome [default]
   catalyst: SLC2A2 [comp_0]
8. ee7b6 (biochemical reaction): UDP-galactose [comp_0] => UDP-glucose [comp_0]
   modifier: Uridine diphosphate 
galactose-4-epimerase 
deficiency [comp_0]
   catalyst: GALE [comp_0]
   rhea 22170
9. fe651 (biochemical reaction): Galactose [comp_0] => Galactitol [comp_0]
   catalyst: AKR1B1 [comp_0]
   rhea 37965
10. f16aa (biochemical reaction): Glycogen (n+1) [comp_0] => Glycogen synthesis 
and degradation [comp_0]
11. f0dba (biochemical reaction): Glycogen (n+1) [comp_0] => Glycogen [comp_0] + Polyglucosan body neuropathy [comp_0] + Glycogen storage 
disease IV [comp_0]
   catalyst: GBE1 [comp_0]
   Reactome R-HSA-3322016.3
12. cecc9 (biochemical reaction): Glucose-6-phosphate [comp_0] => Glucose-1-phosphate [comp_0]
   catalyst: PGM1 [comp_0]
   modifier: Congenital disorder of glycosylation, 
type It [comp_0]
   rhea 23536
13. e0131 (biochemical reaction): Galactose [comp_0] => D-galactonate [comp_0]
   catalyst: galactose dehydrogenase [comp_0]
14. a4ae6 (biochemical reaction): Galactose [default] => Galactose [comp_0] + Intestinal glucose-galactose 
malabsorption [default]
   catalyst: SLC5A1 [comp_0]
15. e7a6e (biochemical reaction): Glucose-1-phosphate [comp_0] => Glucose-6-phosphate [comp_0] + Congenital disorder of glycosylation, 
type It [comp_0]
   catalyst: PGM1 [comp_0]
   rhea 23536